Pathway figure: Process diagram indicating the p16INK4a/p14ARF–RB–p53 pathway in normal conditions
Paper: Reconstructing the molecular life history of gliomas. Floris P. Barthel, et al. Acta Neuropathol. 2018;135(5):649-670. PMC5904231, F2
Possible Homo sapiens genes, matched automatically to the figure's text: ATR, ATM, CHD5

Caption: Process diagram indicating the p16INK4a/p14ARF–RB–p53 pathway in normal conditions. Disruption of one or multiple components through mutation or copy number change may prevent or suppress the onset of senescence. Various stimuli use different routes to activate the senescence response, leaving compensatory mechanisms in place in case components fail. For example, if oncogene-induced senescence is repressed via CDKN2A/B inactivation, DNA damage and telomere shortening could still trigger replicative senescence via ATM and ATR. CDKs cyclin-dependent kinases (e.g., CDK2), MDMs murine double minutes (e.g., MDM2)
